Bioavailability and Metabolic Fate of (Poly)phenols from Hull-Less Purple Whole-Grain Barley in Humans
Bioavailability and Metabolic Fate of (Poly)phenols from Hull-Less Purple Whole-Grain Barley in Humans. María-Engracia Cortijo-Alfonso, et al. Nutrients. 2025 Oct;17(19). PMC12526210, F6

Proposed metabolic pathway for the generation of detected (poly)phenolic metabolites derived from flavones following the acute intake of purple WGB biscuits
